Type: synthetic organic

Targets:
glycogen synthase kinase 3 alpha [GSK3A] (inhibitor, inhibition; pIC50 8.1; human; PMID 11033082)
glycogen synthase kinase 3 beta [GSK3B] (inhibitor, inhibition; pIC50 8.1; human; PMID 11033082)

Ligand: SB 216763